MNXR171989: reaction in the MetaNetX namespace

Reaction: [thioredoxin]-dithiol (MNXM1090213) + H2O2 (MNXM732620) = [thioredoxin]-disulfide (MNXM1090214) + 2 H2O (WATER)
Not balanced or not checked.
Compounds:
- [thioredoxin]-dithiol (MNXM1090213; rheaG:10698)
- H2O2 (MNXM732620; chebi:16240), H2O2, charge 0, SMILES [H]OO[H]
- [thioredoxin]-disulfide (MNXM1090214; rheaG:10700)
- H2O (WATER; mnx:WATER), H2O, charge 0, SMILES [H]O[H]

The same reaction in each source database:
- Rhea 63528: [thioredoxin]-dithiol + H2O2 = [thioredoxin]-disulfide + 2 H2O
